Protein complexes predicted from mass spectrometry experiments, hu.MAP 3.0, confidence level 6 of 6 (1 is the highest)
Organism: Homo sapiens

Complex 13483.1: ARL4C, PHLDA2, TSEN54, TSEN2, TSEN15, CLP1, TSEN34, THTPA, GREB1L, ADAM7, AMMECR1
Complex 13484.1: GOLGA7B, L1TD1, PI4K2A, CHAC1, CLDND1, ZDHHC8
Complex 13485.1: HGFAC, RABGEF1
Complex 13486.1: MID1, CT45A10, CT45A7, CT45A9, PPP4C, BNC1, TRIM14, PTPA, PPP4R3B, TCHHL1, PPP4R3A, PPP4R4, PPP4R1, PPP4R2, PLA2G2E, MID2
Complex 13487.1: OAT, GSTT2, GPT, LBH, THEM4, THEM5, GPT2
Complex 13488.1: ALPP, KREMEN2, PALD1
Complex 13489.1: KIF1C, TOP3B, KIF1A, TDRD3
Complex 13490.1: GCNT1, CLEC12B
Complex 13491.1: SNX16, EWSR1, PRMT8
Complex 13492.1: BNIP5, TBC1D17
Complex 13493.1: HSPE1, FABP5, DALRD3
Complex 13494.1: RAP2A, JOSD1, TRMT6
Complex 13495.1: YJEFN3, RBM48, FAM124A, NBEA
Complex 13496.1: TNNT1, TNNI3, CD33, TNNI2, TNNC1, C22orf39, MYO3A
Complex 13497.1: GIPC1, APPL2, GIPC3, GIPC2, DOCK10, MS4A10, DOCK9, SH3BP4, APPL1
Complex 13498.1: MYL9, LRRFIP1, TCEAL2
Complex 13499.1: FABP1, GNPNAT1, MSRB2
Complex 13500.1: EPPIN, SRP9, DGKD
Complex 13501.1: NMI, RPE, TIGAR
Complex 13502.1: LTO1, YAE1
Complex 13503.1: TFEC, MITF, TFEB, TFE3, YWHAE, METTL25, ARHGEF38
Complex 13504.1: NR6A1, PNKD, UGT1A10
Complex 13505.1: SNX4, CAVIN2, SNX30, MECR, SNX7, DMRT1
Complex 13506.1: DDX3X, ANG, RNASE1, HOXD4, HOXC4, HOXC6, RNASE2, RNASE3, RNH1, HOXB9, HOXB4, HOXA6, RNASE4, HOXA4, ZNF282, RABGAP1
Complex 13507.1: AQP9, CLEC10A, GOLM1, SLC7A14, DSE
Complex 13508.1: EN2, ISX, CHCHD1, CMC2
Complex 13509.1: CYB5B, PRAF2
Complex 13510.1: PTPDC1, STK25, FOXS1, STRN, PPFIA3, CEP43, MAP4K4, FECH, PPP2R1A, PPP2R1B, CCNG1, ARPP19, PPP4C, PPP2CB, PPP2R2A, PPP2CA, IGBP1, PPP2R2B, PPP2R3A, FOXC1, STRN3, PPFIA1, PPP2R5C, SERTAD2, PPP2R5D, SLMAP, PPP2R5A, PPP2R5B, CCDC6, PPP2R5E, CCNG2, ATOSA, SGO2, SGO1, IER5L, STRIP1, CEP350, IER5, PPP2R2D, ATOSB, TAOK1, FILIP1, ANKLE2, ZGRF1, PGCKA1, FBXL16, PPP4R1, SKA2, CTTNBP2, LPP, PPP2R3C, ALKBH8, PABIR1, NUDT11, INTS4, FOXC2, SIKE1, IER2, PDCD10, PRR14, RAB11FIP5, CDCA4, PRDM14, C1orf21, STRN4, DEPP1, FOXD4L1, ZBTB40, SERTAD4, INTS9, FGFR1OP2, TBCCD1, STK26, CTTNBP2NL, LIMD1, SERTAD1, ZNF580, INTS6, STRIP2, TRAF3IP3, PPP2R2C, MOB4, PPME1, PPP2R3B, STK24
Complex 13511.1: LRRIQ3, RNASE1, HNRNPH1, HNRNPA3, HNRNPF, HNRNPH2, TARDBP, NUDT16L1, AMMECR1
Complex 13512.1: RFPL2, IDO2, ZNF410, KLF12
Complex 13513.1: IFRD1, GPR17, DOP1A, SACS
Complex 13514.1: NR3C1, AR, ZBTB25, CTNNB1, MTERF2, ZFP82, ZNF639
Complex 13515.1: TNNC2, MGST1, CD300C, DTD1, MAML1, CNPPD1
Complex 13516.1: SMARCA1, MAGEA3, MAGEA6, OMP, BACC1, HMGXB4
Complex 13517.1: CCL5, LHPP, HDHD2, MYG1, SERTAD1
Complex 13518.1: MYO1D, DTD2, EID1
Complex 13519.1: LMNA, MTHFD2, LMNB1, LMNB2
Complex 13520.1: NRAS, ANXA11
Complex 13521.1: ERN1, PLG, SLC6A1, NT5C3A
Complex 13522.1: HP, CA1, BMP5, LPAR6, HBB, P69905, SLC9A5, HMGCLL1, UPF3A, PLSCR4
